PLAT (plasminogen activator, tissue)
Signalling relations curated in SPIKE. Organism: Homo sapiens.

Upstream: SERPINE1 inhibits (-) PLAT. Extracted automatically from Kegg XML filespath:hsa04610
Upstream: RARA regulates (effect not stated) PLAT by transcription regulation [Bulens 1995, PMID 7706255]
Downstream: PLAT activates (+) PLG. Extracted automatically from Kegg XML filespath:hsa04610
Interacts with: SPARC (IP) [PMID 16189514]; ANXA2 (IP) [PMID 16189514]; CLEC3B (IP) [PMID 16189514]; SERPINE1 (IP) [PMID 16713569]; SERPINA5 (IP) [PMID 16189514]; CALR (IP) [PMID 16189514]; KRT8 (IP) [PMID 16189514]; SERPINI1 (IP) [PMID 16189514]; PLAU (IP) [PMID 16189514]; HMGB1 (IP) [PMID 16189514]